# Maltose-binding periplasmic protein (malE, b4034, UniProt P0AEX9); also called MMBP, Maltodextrin-binding protein

Organism: Escherichia coli K-12 MG1655
Location: Periplasm
General function: Involved in maltose transmembrane transporter activity
Specific function: Involved in the high-affinity maltose membrane transport system malEFGK. Initial receptor for the active transport of and chemotaxis toward maltooligosaccharides

## Reactions
Maltotetraose + Adenosine triphosphate + Water => Maltotetraose + Phosphate + Hydrogen ion + Adenosine diphosphate + ADP
Maltotriose + Adenosine triphosphate + Water => Adenosine diphosphate + Phosphate + Hydrogen ion + Maltotriose + ADP
D-Maltose + Adenosine triphosphate + Water => D-Maltose + Phosphate + Hydrogen ion + Adenosine diphosphate + ADP

## Metabolites
1,4-alpha-D-glucan; Adenosine triphosphate; ADP; D-Maltose; Hydrogen ion; Maltohexaose; Maltopentaose; Maltotetraose; Maltotriose; Phosphate; Water

## Gene Ontology
Function: alpha-glucoside transmembrane transporter activity; carbohydrate transmembrane transporter activity; glucoside transmembrane transporter activity; maltose transmembrane transporter activity; substrate-specific transmembrane transporter activity; sugar transmembrane transporter activity; transmembrane transporter activity; transporter activity
Process: alpha-glucoside transport; carbohydrate transport; establishment of localization; glucoside transport; maltose transport; transport

## References
PMID 6283312, PMID 6185687, PMID 8265357, PMID 9278503, PMID 6088507, PMID 6088520, PMID 16738553, PMID 9298646, PMID 9309217, PMID 1420181, PMID 2002054, PMID 9600841